Mir200a (MGI:MGI:2676874)
GO-CAM causal activity model. Organism: Mus musculus.

Annotated activities:
- Mir200a acts causally upstream of or within olfactory bulb interneuron differentiation [sequence orthology: PMID 18184563]
- Mir200a acts causally upstream of or within Wnt signaling pathway (occurs in skin) [direct assay: PMID 16682203]
- Mir200a acts causally upstream of or within regulation of insulin secretion involved in cellular response to glucose stimulus [mutant phenotype: PMID 20417623]
- Mir200a acts causally upstream of or within miRNA-mediated post-transcriptional gene silencing [sequence orthology: PMID 18184563]
- Mir200a acts causally upstream of or within cellular response to leukemia inhibitory factor [expression pattern: PMID 20439489]
- Mir200a acts causally upstream of or within sensory perception of sound [expression pattern: PMID 23646144]
- Mir200a acts causally upstream of or within interneuron axon guidance [direct assay: PMID 25937343]
- Mir200a acts causally upstream of or within cellular response to ethanol [expression pattern: PMID 19091803]
- Mir200a acts causally upstream of or within cellular response to glucose stimulus [direct assay: PMID 20417623]